homocysteine thiolactone
Rattus norvegicus, Comparative Toxicogenomics Database, MeSH C007957

Interactions in context:
- [Alendronate results in decreased activity of PON1 protein] which results in decreased metabolism of homocysteine thiolactone (PMID 27387541)
- [Clodronic Acid results in decreased activity of PON1 protein] which results in decreased metabolism of homocysteine thiolactone (PMID 27387541)
- [Ibandronic Acid results in decreased activity of PON1 protein] which results in decreased metabolism of homocysteine thiolactone (PMID 27387541)
- [Pamidronate results in decreased activity of PON1 protein] which results in decreased metabolism of homocysteine thiolactone (PMID 27387541)
- [Risedronic Acid results in increased activity of PON1 protein] which results in increased metabolism of homocysteine thiolactone (PMID 27387541)

Effects on cell and tissue processes:
- [phenylhydrazine affects homocysteine metabolic process] which results in increased abundance of homocysteine thiolactone, in Plasma (PMID 33788065)
